# The Huntingtin (HTT) Family (TC 8.A.222)

Transporter Classification Database family. Class 8: Accessory Factors Involved in Transport; subclass 8.A: Auxiliary transport proteins. 1 transport systems.

8.A.222.1.1  Huntingtin (HTT) of 3142 aas and possibly as many as 23 peaks of hydrophobicity throughout it length that could be TMSs. See family description for details.
Example: HTT of Homo sapiens
Protein: HTT (P42858) - Huntingtin - Homo sapiens (Human) - 3 TMS - Cytoplasmic vesicle